MYCBP2 (MYC binding protein 2)
Signalling relations curated in SPIKE. Organism: Homo sapiens.

- Interacts with: SFN [PMID 15778465]; YWHAB (Y2H) [PMID 15324660, 17145710]; YWHAG (Y2H) [PMID 15324660, 17145710]; YWHAZ [PMID 15161933]; BAK1 (Y2H) [PMID 17145710, 17353931]